Negative regulation of (Dimerization of STAT) in JAK STAT pathway ( JAK-STAT pathway and regulation pathway Diagram )

Organism: Homo sapiens
Source: INOH (Pathway Commons 12) MI0029126

PMID: 10617656

Steps:

(1) Dephosphorylation
STAT5_Yp {phosphorylated} → STAT5
Compartment: cytoplasm
Catalysed by: SHP-2 [plasma membrane (extrinsic to internal side of plasma membrane)]
Where:
  STAT5_Yp: any of STAT5B, STAT5A
  STAT5: any of STAT5B, STAT5A
  SHP-2: any of PTPN11
PMID: 10617656

Genes (3): PTPN11, STAT5A, STAT5B